LPS core biosynthesis in Vibrio vulnificus (strain CMCP6)

Class: Bacterial outer membrane biogenesis

Member: Phosphoheptose isomerase, gene gmhA (VV1_1897), UniProt Q8DBC5, EC 5.3.1.28
  2 D-sedoheptulose 7-phosphate = D-glycero-alpha-D-manno-heptose 7-phosphate + D-glycero-beta-D-manno-heptose 7-phosphate [RHEA:27489]
  Cofactors: Zn(2+)
  Location: Cytoplasm
  Function: Catalyzes the isomerization of sedoheptulose 7-phosphate in D-glycero-D-manno-heptose 7-phosphate.
Member: ADP-L-glycero-D-manno-heptose-6-epimerase, gene hldD (VV1_0796), UniProt Q8DE09, EC 5.1.3.20
  ADP-D-glycero-beta-D-manno-heptose = ADP-L-glycero-beta-D-manno-heptose [RHEA:17577]
  Cofactors: NADP(+)
  Function: Catalyzes the interconversion between ADP-D-glycero-beta-D-manno-heptose and ADP-L-glycero-beta-D-manno-heptose via an epimerization at carbon 6 of the heptose.
Member: Bifunctional protein HldE, gene hldE (VV1_0613), UniProt Q8DEH7, EC 2.7.1.167, 2.7.7.70
  D-glycero-beta-D-manno-heptose 7-phosphate + ATP = D-glycero-beta-D-manno-heptose 1,7-bisphosphate + ADP + H(+) [RHEA:27473]
  D-glycero-beta-D-manno-heptose 1-phosphate + ATP + H(+) = ADP-D-glycero-beta-D-manno-heptose + diphosphate [RHEA:27465]
Member: 3-deoxy-D-manno-octulosonic acid kinase, gene kdkA (VV1_0814), UniProt Q8DDZ1, EC 2.7.1.166
  an alpha-Kdo-(2->6)-lipid IVA + ATP = a 4-O-phospho-alpha-Kdo-(2->6)-lipid IVA + ADP + H(+) [RHEA:74271]
  Location: Cell inner membrane; Peripheral membrane protein; Cytoplasmic side
  Evidence for the pathway: by sequence model
